Possible Homo sapiens genes, matched automatically to the figure's text: SMO, PLG, RAB20, CA1, SHB
Possible Mus musculus genes, matched automatically to the figure's text: Smo, sno, su, fa, Plg, Rab20, Shb

Caption: The different expression of HH (hedgehog) signaling. (A–D) Hedgehog signaling pathway (ko04340) expression between E35 and E30 (A); E40 VS E35 (B); E45 and E40 (C); E50 VS E45 (D). (E) Real-time reverse transcription-polymerase chain reaction (qRT-PCR) of HIP from E30–50. (F) qRT-PCR of WNT5A from E30–50.
Paper: Dynamic mRNA Expression Analysis of the Secondary Palatal Morphogenesis in Miniature Pigs. Jia Liu, et al. Int J Mol Sci. 2019 Sep;20(17):4284. PMC6747431, F5
Pathway figure: The different expression of HH (hedgehog) signaling
